MNXR145934: phosphatidylethanolamine transport via ABC system (n-C18:0, periplasm)

Reaction: H(+) (MNXM1) [side 1] + ADP (MNXM40333) [side 1] + phosphatidylethanolamine dioctadecanoyl (MNXM733923) [side 2] + phosphate (MNXM9) [side 1] = ATP (MNXM3) [side 1] + phosphatidylethanolamine dioctadecanoyl (MNXM733923) [side 1] + H2O (WATER) [side 1]
Mass and charge balanced. Transport between compartments.
Compounds:
- H(+) (MNXM1; mnx:PROTON), H, charge 1, SMILES [H+]
- ADP (MNXM40333; chebi:456216), C10H12N5O10P2, charge -3, SMILES NC1=NC=NC2=C1N=CN2[C@@H]1O[C@H](COP(=O)([O-])OP(=O)([O-])[O-])[C@@H](O)[C@H]1O
- phosphatidylethanolamine dioctadecanoyl (MNXM733923; seedM:cpd15533)
- phosphate (MNXM9; chebi:43474), HO4P, charge -2, SMILES [H]OP(=O)([O-])[O-]
- ATP (MNXM3; chebi:30616), C10H12N5O13P3, charge -4, SMILES NC1=NC=NC2=C1N=CN2[C@@H]1O[C@H](COP(=O)([O-])OP(=O)([O-])OP(=O)([O-])[O-])[C@@H](O)[C@H]1O
- H2O (WATER; mnx:WATER), H2O, charge 0, SMILES [H]O[H]

The same reaction in each source database:
- ModelSEED rxn09078 (phosphatidylethanolamine transport via ABC system (n-C18:0, periplasm); PE180abcpp; phosphatidylethanolamine transport via ABC system (n-C18:0)): H2O [inside] + ATP [inside] + phosphatidylethanolamine dioctadecanoyl [inside] = ADP [inside] + Phosphate [inside] + H+ [inside] + phosphatidylethanolamine dioctadecanoyl [outside]
